Data on one enzyme class from the literature (BRENDA)
Reaction: squalene = dammara-20,24-diene

Substrates and products:
- squalene -> dammara-20,24-diene; Dryopteris crassirhizoma, Dryopteris crassirhizoma Nakai [Shinozaki 2008]

Source tissue:
- leaf; Dryopteris crassirhizoma [Shinozaki 2008]

Cloning:
- Saccharomyces cerevisiae strain INVsc2; Dryopteris crassirhizoma [Shinozaki 2008]

Enzyme: EC 5.4.99.37: dammaradiene synthase.
Class: Isomerases > Intramolecular transferases > Transferring other groups
Synonyms: DCD
MetaCyc pathways: dammara-20,24-diene biosynthesis
Protein:
- DCD (B3Y522); Dryopteris crassirhizoma, Dryopteris crassirhizoma Nakai [Shinozaki 2008]
Names used:
- DCD; Dryopteris crassirhizoma [Shinozaki 2008]

References:
[Shinozaki 2008] Shinozaki, J.; Shibuya, M.; Masuda, K.; Ebizuka, Y. Dammaradiene synthase, a squalene cyclase, from Dryopteris crassirhizoma Nakai (2008), Phytochemistry, 69, 2559-2564.